Organism: Mus musculus
Source: CORUM 5.0

Subunits:
1. Ccnc
2. Cdk8
3. Med1
4. Med12
5. Med16
6. Med23
7. Med24
8. Med6
9. Thrap3

Complex: Mediator complex